Relations of Homo sapiens spermidine(3+) in Recon X, through Pathway Commons
Pathway Commons derived these pairs by rule from the database's reactions. Any PMIDs belong to those reactions, and may not test the pair.

spermidine(3+) is produced from 1,4-butanediammonium [PMID 2069720, 8343131]; N(1)-acetylspermidinium(2+) [PMID 10978316]; N(1)-acetylsperminium(3+) [PMID 9359869, 11454677, 12477380]; N(8)-acetylspermidinium(2+); N-[(E)-4-ammoniobutylidene]propane-1,3-diaminium [PMID 9188485]; S-adenosylmethioninaminium [PMID 2069720, 8343131]; coenzyme A(4-) [PMID 10978316]; deoxyhypusine [PMID 9188485]; trimethylenediaminium [PMID 9188485].
spermidine(3+) is used to produce 4-ammoniobutanal [PMID 10657958]; 5'-S-methyl-5'-thioadenosine [PMID 7546290]; N(1)-acetylspermidinium(2+) [PMID 10978316]; N(8)-acetylspermidinium(2+); N-[(E)-4-ammoniobutylidene]propane-1,3-diaminium [PMID 9188485]; ammonium [PMID 7040832, 10047787]; coenzyme A(4-) [PMID 1985966, 8360194, 10978316]; deoxyhypusine [PMID 9188485]; hydrogen peroxide [PMID 7040832, 10047787, 10657958]; spermine(4+) [PMID 7546290]; trimethylenediaminium [PMID 9188485, 10657958].
spermidine(3+) reacts with L-lysinium(1+) [PMID 9188485]; S-adenosylmethioninaminium [PMID 7546290]; acetyl-CoA(4-) [PMID 1985966, 8360194, 10978316].